Text mining of the figure suggests these Homo sapiens genes: TRG, SMAD2, SMAD4

Caption: A proposed model showing the mechanism of action of PPAR-γ agonists (TRG and RSG) on TGF-β1-induced fibrogenic activation in human primary intestinal myofibroblasts. TGF-β1 induces expression of Procol1A1, FN, and α-SMA by activating the PI3K/Akt pathway and Smad2. PPARγ agonists (TRG and RSG) inhibit TGF-β-induced fibrogenic responses by blocking Akt signaling and Smad2 phosphorylation
Paper: Anti-fibrogenic effect of PPAR-γ agonists in human intestinal myofibroblasts. Jun Bon Koo, et al. BMC Gastroenterol. 2017;17:73. PMC5463383, F7
Pathway figure: Proposed model showing the mechanism of action of PPARG agonists (TRG and RSG) on TGFB1-induced fibrogenic activation in human primary intestinal myofibroblasts
